MNXR170929: reaction in the MetaNetX namespace

Reaction: 2-hydroxydodecanoate (MNXM35173) + H2O (WATER) = dodecanoate (MNXM402) + H2O2 (MNXM732620)
Mass and charge balanced.
Compounds:
- 2-hydroxydodecanoate (MNXM35173; chebi:141772), C12H23O3, charge -1, SMILES CCCCCCCCCCC(O)C(=O)[O-]
- H2O (WATER; mnx:WATER), H2O, charge 0, SMILES [H]O[H]
- dodecanoate (MNXM402; chebi:18262), C12H23O2, charge -1, SMILES CCCCCCCCCCCC(=O)[O-]
- H2O2 (MNXM732620; chebi:16240), H2O2, charge 0, SMILES [H]OO[H]

The same reaction in each source database:
- Rhea 57476: dodecanoate + H2O2 = 2-hydroxydodecanoate + H2O
